Biomimetic nanomaterials for enhanced STING-mediated tumor immunotherapy
Nanotechnology-driven STING regulation for on-demand therapy. Qianwen Mu, et al. Acta Pharm Sin B. 2026 May;16(5). PMC13198241, F7

Biomimetic nanomaterials for enhanced STING-mediated tumor immunotherapy. (A) Schematic representation of the preparation process of CISP, highlighting its enhancement of tumor-targeted SR-717 delivery143. Reprinted with the permission from Ref. 143. Copyright © 2023, Nature Communications. (B) Synthesis of CHCSPA nanoparticles and the proposed innate immunotherapy strategy for inhibiting primary and rechallenged tumors through the release of damaged dsDNA and activation of the cGAS–STING pathway. The combination of chemotherapy and chemodynamic therapy induced by CS and Pt (IV) simultaneously damages nuclear and mitochondrial DNA, subsequently promoting DCs maturation and M1 polarization of tumor-associated macrophages via the activation of the cGAS–STING pathway. Furthermore, the released Annexin A5 protein prevents the exposure of phosphatidylserine on dying tumor cells, inhibiting efferocytosis and enhancing the release of dsDNA via secondary necrosis145. Reprinted with the permission from Ref. 145. Copyright © 2023, Small

Candidate Homo sapiens genes, from OCR of the figure and alias matching: CXCL10, CGAS, TAM
